Organism: Escherichia coli O157:H7 (strain EC4115 / EHEC)

Sub-pathway: GMP from XMP (L-Gln route)
Step 1 of 1: GMP synthase [glutamine-hydrolyzing], gene guaA (ECH74115_3731), UniProt B5Z0X6, EC 6.3.5.2
  XMP + L-glutamine + ATP + H2O = GMP + L-glutamate + AMP + diphosphate + 2 H(+) [RHEA:11680]
  Function: Catalyzes the synthesis of GMP from XMP.
  Evidence for the pathway: by sequence model

Pathway: GMP biosynthesis (purine metabolism) in Escherichia coli O157:H7 (strain EC4115 / EHEC).
